Relations of Homo sapiens SEMA4B in Comparative Toxicogenomics Database, through Pathway Commons
Gene-to-gene relations here were derived automatically, often by joining two papers through a shared chemical. They need not mean that one gene acts on the other.

SEMA4B has its expression controlled by EGF [PMID 24758408]; PON1 [PMID 21673326].
SEMA4B is affected by 17beta-estradiol [PMID 24758408]; 2-methylcholine [PMID 21179406]; 4,4'-sulfonyldiphenol [PMID 31601247]; Arsenic [PMID 25304211]; CGP 52608 [PMID 28238834]; N(alpha)-methyl-L-tryptophan [PMID 31054353]; Zinc deficiency [PMID 18593933]; all-trans-retinoic acid [PMID 33167477]; azoxystrobin [PMID 33512557]; benzo[a]pyrene [PMID 27901495]; bisphenol A [PMID 25181051, 33670352, 34947998]; butan-1-ol [PMID 29432896]; butanal [PMID 26079696]; caffeine [PMID 35688186]; calcitriol [PMID 16002434, 26485663]; cyclosporin A [PMID 20106945]; deguelin [PMID 33512557]; dioxygen [PMID 26516004]; doxorubicin [PMID 29803840]; fenpyroximate [PMID 33512557]; iron dichloride [PMID 35984750]; ivermectin [PMID 32959892]; ozone [PMID 35430440]; paracetamol [PMID 21420995, 29067470]; perfluorononanoic acid [PMID 32588087].
SEMA4B is affected by picoxystrobin [PMID 33512557]; pyrimidifen [PMID 33512557]; raloxifene hydrochloride [PMID 19429434]; silicon dioxide [PMID 25895662]; sodium arsenite [PMID 25879800]; tamoxifen [PMID 19429434]; tebufenpyrad [PMID 33512557]; temozolomide [PMID 31758290]; tris(2-butoxyethyl) phosphate [PMID 29024780]; urethane [PMID 28818685].
SEMA4B is in a complex with RORA.